Pathway figure: Schematic model depicting the mechanisms of MET inhibitor resistance and potential therapeutic strategies in HCC
Paper: PTEN loss and ERBB2/ERBB3-mediated AKT reactivation drive resistance to MET inhibition in MET-amplified hepatocellular carcinoma. Ruolan Qian, et al. Cell Oncol (Dordr). 2025 Dec;48(6). PMC12698805, F6
Automatic matches of the figure's words to Homo sapiens gene names (unchecked): HGF, ERBB3, ERBB2, PTEN

Caption: Schematic model depicting the mechanisms of MET inhibitor resistance and potential therapeutic strategies in HCC. (Left panel) PTEN loss induces MET inhibitor resistance through ERBB2/ERBB3-mediated reactivation of the AKT signaling pathway. (Right panel) Proposed therapeutic interventions: (1) Co-targeting MET and AKT by using capmatinib with MK-2206, or (2) Dual MET/ERBBs inhibition by combining capmatinib with afatinib/dacomitinib
